Relations of Homo sapiens IZUMO1R in Comparative Toxicogenomics Database, through Pathway Commons

IZUMO1R is affected by Lactic Acid [PMID 30851411]; Resveratrol [PMID 23557933]; benzo[a]pyrene [PMID 27901495].